Organism: Anoxybacillus flavithermus (strain DSM 21510 / WK1)

Member: Elongation factor P, gene efp (Aflv_0930), UniProt B7GHE5
  Location: Cytoplasm
  Function: Involved in peptide bond synthesis. Stimulates efficient translation and peptide-bond synthesis on native or reconstituted 70S ribosomes in vitro. Probably functions indirectly by altering the affinity of the ribosome for aminoacyl-tRNA, thus increasing their reactivity as acceptors for peptidyl transferase.
  Evidence for the pathway: by sequence model

Pathway: polypeptide chain elongation (protein biosynthesis) in Anoxybacillus flavithermus (strain DSM 21510 / WK1).
